Network: Mutation-inactivated PINK1 to PINK1-Parkin-mediated MFN2 degradation
KEGG network element N01053, Homo sapiens
Type: Variant

Definition
PINK1* // PRKN // MFN1/2

Steps
(1) PINK1* has lost its interaction with PRKN.
(2) PRKN has lost its interaction with MFN1/2 (MFN1, MFN2).

Variants
65018v1 (PINK1*)  PINK1 mutation

Genes
PINK1; PTEN induced kinase 1 (GeneID 65018)
PRKN; parkin RBR E3 ubiquitin protein ligase (GeneID 5071)
MFN1; mitofusin 1 (GeneID 55669)
MFN2; mitofusin 2 (GeneID 9927)

Network maps
Parkinson disease (nt06463)
Pathways of neurodegeneration (nt06466)

Pathways
Parkinson disease (hsa05012)

Diseases
Parkinson disease (H00057)

References
Rakovic A et al. Mutations in PINK1 and Parkin impair ubiquitination of Mitofusins in human fibroblasts. PLoS One 6:e16746 (2011) doi:10.1371/journal.pone.0016746
Devine MJ et al. Parkinson's disease and cancer: two wars, one front. Nat Rev Cancer 11:812-23 (2011) doi:10.1038/nrc3150
Truban D et al. PINK1, Parkin, and Mitochondrial Quality Control: What can we Learn about Parkinson's Disease Pathobiology? J Parkinsons Dis 7:13-29 (2017) doi:10.3233/JPD-160989
Puschmann A et al. Heterozygous PINK1 p.G411S increases risk of Parkinson's disease via a dominant-negative mechanism. Brain 140:98-117 (2017) doi:10.1093/brain/aww261
